MNXR178216: RXN-11025.c

Reaction: diphosphate (MNXM11) + Saturated-Fatty-Acyl-CoA (MNXM728071) + AMP (MNXM728294) = ATP (MNXM3) + CoA (MNXM727276) + Fatty-Acids (MNXM728578)
Not balanced or not checked.
Compounds:
- diphosphate (MNXM11; chebi:33019), HO7P2, charge -3, SMILES [H]OP(=O)([O-])OP(=O)([O-])[O-]
- Saturated-Fatty-Acyl-CoA (MNXM728071; seedM:cpd28168), C25H37N7O17P3S*, charge -4, SMILES [*]CCCC(=O)SCCNC(=O)CCNC(=O)[C@H](O)C(C)(C)COP(=O)([O-])OP(=O)([O-])OC[C@H]1O[C@@H](N2C=NC3=C(N)N=CN=C32)[C@H](O)[C@@H]1OP(=O)([O-])[O-]
- AMP (MNXM728294; chebi:456215), C10H12N5O7P, charge -2, SMILES NC1=NC=NC2=C1N=CN2[C@@H]1O[C@H](COP(=O)([O-])[O-])[C@@H](O)[C@H]1O
- ATP (MNXM3; chebi:30616), C10H12N5O13P3, charge -4, SMILES NC1=NC=NC2=C1N=CN2[C@@H]1O[C@H](COP(=O)([O-])OP(=O)([O-])OP(=O)([O-])[O-])[C@@H](O)[C@H]1O
- CoA (MNXM727276; chebi:57287), C21H32N7O16P3S, charge -4, SMILES CC(C)(COP(=O)([O-])OP(=O)([O-])OC[C@H]1O[C@@H](N2C=NC3=C2N=CN=C3N)[C@H](O)[C@@H]1OP(=O)([O-])[O-])[C@@H](O)C(=O)NCCC(=O)NCCS
- Fatty-Acids (MNXM728578; seedM:cpd27058), CHO2*, charge 0, SMILES [*]C(=O)O[H]
EC numbers: 6.2.1.3 (long-chain-fatty-acid--CoA ligase)

The same reaction in each source database:
- ModelSEED rxn28170 (RXN-11025.c): ATP + CoA + Fatty-Acids = PPi + AMP + Saturated-Fatty-Acyl-CoA
